Possible Homo sapiens genes, matched automatically to the figure's text: DAPK1, MIB1, KLHL20, TSC2

Caption: Illustration of the proteasomal and lysosomal DAPK1 degradation pathways. The ubiquitin E3 ligases Mib1, CHIP, and Cullin3 are known to regulate DAPK1 protein levels. Mib1 interacts with the ankyrin repeat region of DAPK1 via its RING finger domain. CHIP engages with the kinase domain of DAPK1 indirectly through its U-box domain’s interaction with Hsp90. Cullin3 forms a complex with KLHL20, which binds to the DD of DAPK1. TSC2 is depicted as facilitating lysosomal degradation of DAPK1 by binding to its DD through the C-terminus of TSC2. Additionally, the splice variant s-DAPK1 is shown to mediate lysosomal degradation of DAPK1, and the lysosomal protease cathepsin B is known to cleave DAPK1
Paper: Death-associated protein kinase 1: a double-edged sword in health and disease. Xiuli Zhang, et al. Front Immunol. 2025;16(NA). PMC12408332, F3
Pathway figure: Illustration of the proteasomal and lysosomal DAPK1 degradation pathways
